vitamin A
=========

SwissLipids class SLM:000001085.
Parent class: Retinoids
ChEBI: CHEBI:12777
Lipid structures in the class: 1